An enzyme

Reaction:
- L-histidine + L-cysteine + O2 = S-(L-histidin-5-yl)-L-cysteine S-oxide + H2O

Reactions in KEGG:
- L-Histidine + L-Cysteine + Oxygen <=> S-(L-Histidin-5-yl)-L-cysteine S-oxide + H2O (R11015)

Substrates:
- L-histidine; L-cysteine; O2

Products:
- S-(L-histidin-5-yl)-L-cysteine S-oxide; H2O

The enzyme described above: L-cysteinyl-L-histidinylsulfoxide synthase
EC 1.14.99.52
Class: Oxidoreductases > Acting on paired donors, with incorporation or reduction of molecular oxygen > Miscellaneous
Systematic name: L-histidine,L-cysteine:oxygen [S-(L-histidin-5-yl)-L-cysteine S-oxide-forming]
Also called: OvoA

Comment:
- Requires Fe2+ for activity. The enzyme participates in ovothiol biosynthesis. It also has some activity as EC 1.13.11.20, cysteine dioxygenase, and can perform the reaction of EC 1.14.99.50, gamma-glutamyl hercynylcysteine sulfoxide synthase, albeit with low activity [4].

History:
- EC 1.14.99.52 created 2015

References:
- Braunshausen A and Seebeck FP. Identification and characterization of the first ovothiol biosynthetic enzyme. J Am Chem Soc 133:1757-9 (2011) PMID:21247153
- Song H et al. Regioselectivity of the oxidative C-S bond formation in ergothioneine and ovothiol biosyntheses. Org Lett 15:4854-7 (2013) PMID:24016264
- Mashabela GT and Seebeck FP. Substrate specificity of an oxygen dependent sulfoxide synthase in ovothiol biosynthesis. Chem Commun (Camb) 49:7714-6 (2013) PMID:23877651
- Song H et al. Cysteine oxidation reactions catalyzed by a mononuclear non-heme iron enzyme (OvoA) in ovothiol biosynthesis. Org Lett 16:2122-5 (2014) PMID:24684381
